ubiquitinyl hydrolase 1 (peptidase C19 type) (EC 3.4.19.12): catalytic mechanism

Deubiquinylation is a vital process in eukaryotic cells because it protects proteins from degradation. It involves the hydrolysis of the peptide bond that joins the C terminal residue of ubiquitin to the lysine residue in the protein, and is catalysed by DUPs (Deubiquinylating proteins) such as HAUSP, described here. This family of enzymes is one of the largest in the human genome, reflecting their importance in the cell. For example, the tumour suppressing protein p53 relies on HAUSP action in order to prevent it from being degraded; thus malfunctions in the expression or activity of HAUSP can lead to cancer. HAUSP, along with the rest of the homologous family, is a cysteine protease, and displays structural and sequence homology to other cysteine proteases with different roles in the cell.
Reference protein: Ubiquitin C-terminal hydrolase 7, USP7 (Q93009) of Homo sapiens (Human); Polyubiquitin-C, UBC (P0CG48) of Homo sapiens (Human)
Reaction: Lys-Gly (CHEBI:73604) + water (CHEBI:15377) => L-lysine (CHEBI:18019) + glycine (CHEBI:15428)

Mechanism proposal 1 (rating 3 of 3): The scissile peptide bond targeted by HAUSP is between a Lysine residue's epsilon amino group and the glycine residue that makes up the C terminal of ubiquitin. Cys 223 acts as the nucleophile, with deprotonation by His 464, with Asp 481 acting as a primer. This leads to a tetrahedral intermediate which is stabilised by the amide portion of Cys 223 and the side chain of Asn 281. Protonation of the leaving group by His 464 results in the release of the protein and forms a thioacyl intermediate where the ubiquitin remains bound to the enzyme. Hydrolysis of this intermediate by a water molecule activated by His 464 results in the release of the ubiquitin and the completion of the reaction cycle.
Step 1. His464 deprotonates Cys223 which activates it so that it can attack the carbon of the carbonyl in a nucleophilic addition.
Step 2. The oxyanion initiates an elimination which results in the cleavage of the scissille bond. The amine of the N-terminal group then accepts a proton from His464.
Step 3. His464 abstracts a proton from a water which activates it so it can nucleophilically attack the carbon of the thioester bond in a nucleophilic addition.
Step 4. The oxyanion initiates another elimination which results in the cleavage of the thioester bond. The released Cys223 can now accept a proton from His464 which returns the enzyme to its native state.
Chemical components: bimolecular nucleophilic addition, overall product formed, native state of enzyme regenerated, unimolecular elimination by the conjugate base, intermediate collapse, overall reactant used, intermediate formation, proton transfer
References: Crystal structure of a UBP-family deubiquitinating enzyme in isolation and in complex with ubiquitin aldehyde. (PMID:12507430); Discovery of specific inhibitors of human USP7/HAUSP deubiquitinating enzyme. (PMID:22520753); Contribution of active site residues to substrate hydrolysis by USP2: insights into catalysis by ubiquitin specific proteases. (PMID:21542621)

Catalytic residues:
- Asn218 (Asn218 in PDB 1nbf chain A): electrostatic stabiliser
- Cys223 (Cys223 in PDB 1nbf chain A): nucleofuge, nucleophile, proton acceptor, proton donor
- His464 (His464 in PDB 1nbf chain A): proton acceptor, proton donor
- Asp481 (Asp481 in PDB 1nbf chain A): electrostatic stabiliser
